MNXR181324: alcohol dehydrogenase [NAD(P)+]

Reaction: NADH + (Z)-but-2-enol + H(+) = butan-2-ol + NAD(+)
Mass and charge balanced.
Compounds:
- NADH (MNXM10; chebi:57945), C21H27N7O14P2, charge -2, SMILES NC(=O)C1=CN([C@@H]2O[C@H](COP(=O)([O-])OP(=O)([O-])OC[C@H]3O[C@@H](N4C=NC5=C4N=CN=C5N)[C@H](O)[C@@H]3O)[C@@H](O)[C@H]2O)C=CC1
- (Z)-but-2-enol (MNXM1106171; metacycM:CPD-13230), C4H8O, charge 0, SMILES C/C=C\CO
- H(+) (MNXM1; mnx:PROTON), H, charge 1, SMILES [H+]
- butan-2-ol (MNXM731152; chebi:35687), C4H10O, charge 0, SMILES CCC(C)O
- NAD(+) (MNXM8; chebi:57540), C21H26N7O14P2, charge -1, SMILES NC(=O)C1=CC=C[N+]([C@@H]2O[C@H](COP(=O)([O-])OP(=O)([O-])OC[C@H]3O[C@@H](N4C=NC5=C4N=CN=C5N)[C@H](O)[C@@H]3O)[C@@H](O)[C@H]2O)=C1
EC numbers: 1.1.1.71 (alcohol dehydrogenase [NAD(P)(+)])

The same reaction in each source database:
- ModelSEED rxn35989 (alcohol dehydrogenase [NAD(P)+]; ALCOHOL-DEHYDROGENASE-NADP+-RXN.c.metaexp.CPD-13230_CPD-326_NAD_NADH; alcohol dehydrogenase [NAD(P)]; alcohol:NAD(P)+ oxidoreductase; aldehyde reductase (NADPH/NADH); retinal reductase): NAD + 1-methyl-1-propanol = NADH + H+ + (Z)-2-buten-1-ol
